A drug

Properties:
* Formula: C20H20N6O7S4
* Exact mass: 584.0276
* Mol weight: 584.68

Efficacy:
* Antibacterial, Cell wall biosynthesis inhibitor

Targets:
* penicillin binding protein

Pathways of the targets:
* Peptidoglycan biosynthesis (ko00550)

Class:
* Antibacterial
* DG01710  beta-Lactam antibiotic
* DG01714  Cephalosporin skeleton group
* DG01488  Cephem
* DG01776  Third-generation cephalosporin
* DG01804  Oxyimino beta-lactam

Name of this drug: Cefodizime (INN)
KEGG drug D07643

Classification:
* Anatomical Therapeutic Chemical (ATC) classification > J ANTIINFECTIVES FOR SYSTEMIC USE > J01 ANTIBACTERIALS FOR SYSTEMIC USE > J01D OTHER BETA-LACTAM ANTIBACTERIALS > J01DD Third-generation cephalosporins > J01DD09 Cefodizime
* Drug groups > Antibacterial > DG01710  beta-Lactam antibiotic > DG01714  Cephalosporin skeleton group > DG01488  Cephem > DG00578  Cefodizime
* Drug groups > Antibacterial > DG01776  Third-generation cephalosporin > DG00578  Cefodizime
* Drug groups > Antibacterial > DG01804  Oxyimino beta-lactam > DG00578  Cefodizime
* Antimicrobials > Antibacterials > Cell wall biosynthesis inhibitor, beta-lactam > Third-generation cephalosporin

Comment:
* ATC code: J01DD09
* Chemical structure group: DG00578

Cross-references:
* CAS: 69739-16-8
* PubChem: 51091947
* ChEBI: 63214
* LigandBox: D07643
* J-GLOBAL: J22.238K
